Genome-scale metabolic model of Staphylococcus epidermidis ATCC 12228 (BioModels MODEL2012220002): sep00310
Organism: Staphylococcus epidermidis ATCC 12228
14 reactions and 13 genes.

1. Oxoglutarate dehydrogenase (dihydrolipoamide S-succinyltransferase), EC 2.3.1.61
   CoA + S Succinyldihydrolipoamide → Succinyl-CoA + Dihydrolipoamide  (cytosol)
   Genes: NP_764651.1

2. Pyruvate dehydrogenase (dihydrolipoamide dehydrogenase) reversible, EC 1.8.1.-, 1.8.1.4
   NAD+ + Dihydrolipoamide → H+ + NADH + Lipoamide  (cytosol)
   Genes: NP_764349.1 or NP_764754.1

3. D-alanine transaminase, EC 2.6.1.21
   2-Oxoglutarate + D-Alanine ⇌ D-Glutamate + Pyruvate  (cytosol)
   Genes: NP_764978.1

4. Pyruvate dehydrogenase, EC 1.2.1.-, 1.2.1.51, 1.2.4.1, 1.8.1.4, 2.3.1.12
   CoA + NAD+ + Pyruvate → Acetyl-CoA + CO2 + NADH  (cytosol)
   Genes: (NP_763632.1 and NP_764346.1) or (NP_764347.1 and NP_764348.1 and NP_764349.1)

5. Acetyl-CoA C-acetyltransferase, EC 2.3.1.9
   2 Acetyl-CoA ⇌ Acetoacetyl-CoA + CoA  (cytosol)
   Genes: NP_763901.1 or NP_765939.1

6. Acetyl-CoA C-acyltransferase (butanoyl-CoA) (r), EC 2.3.1.16, 2.3.1.9
   Acetyl-CoA + Butanoyl-CoA ⇌ 3-Oxohexanoyl-CoA + CoA  (cytosol)
   Genes: NP_763901.1 or NP_765939.1

7. Acetyl-CoA C-acyltransferase (hexanoyl-CoA) (r), EC 2.3.1.9
   Acetyl-CoA + Hexanoyl-CoA (n-C6:0CoA) ⇌ 3-Oxooctanoyl-CoA + CoA  (cytosol)
   Genes: NP_763901.1

8. Acetyl-CoA C-acyltransferase (octanoyl-CoA) (r), EC 2.3.1.16, 2.3.1.9
   Acetyl-CoA + Octanoyl-CoA (n-C8:0CoA) ⇌ 3-Oxodecanoyl-CoA + CoA  (cytosol)
   Genes: NP_763901.1

9. Acetyl-CoA C-acyltransferase (decanoyl-CoA) (r), EC 2.3.1.9
   Acetyl-CoA + Decanoyl-CoA (n-C10:0CoA) ⇌ 3-Oxododecanoyl-CoA + CoA  (cytosol)
   Genes: NP_763901.1

10. Acetyl-CoA C-acyltransferase (dodecanoyl-CoA) (r), EC 2.3.1.16, 2.3.1.9
   Acetyl-CoA + Dodecanoyl-CoA (n-C12:0CoA) ⇌ 3-Oxotetradecanoyl-CoA + CoA  (cytosol)
   Genes: NP_763901.1

11. Acetyl-CoA C-acyltransferase (tetradecanoyl-CoA) (r), EC 2.3.1.155, 2.3.1.16, 2.3.1.9
   Acetyl-CoA + Tetradecanoyl-CoA (n-C14:0CoA) ⇌ 3-Oxohexadecanoyl-CoA + CoA  (cytosol)
   Genes: NP_763901.1

12. Aldehyde dehydrogenase (acetaldehyde, NAD), EC 1.2.1.3, 1.2.1.5
   Acetaldehyde + H2O + NAD+ → Acetate + 2 H+ + NADH  (cytosol)
   Genes: NP_765158.1 and NP_765626.1

13. Glycine-cleavage complex, EC 1.8.1.4
   NAD+ + Dihydrolipolprotein H2S2X → H+ + NADH + Lipoylprotein S2X  (cytosol)
   Genes: NP_764349.1 or NP_764754.1

14. Succinate-semialdehyde dehydrogenase (NADP), EC 1.2.1.16, 1.2.1.79
   H2O + NADP+ + Succinic semialdehyde → 2 H+ + NADPH + Succinate  (cytosol)
   Genes: NP_765275.1

Genes: NP_763901.1, NP_765939.1, NP_764651.1, NP_764978.1, NP_765158.1, NP_765626.1, NP_764349.1, NP_764754.1, NP_763632.1, NP_764346.1, NP_764347.1, NP_764348.1, NP_765275.1